Glycerophospholipid metabolism in Korarchaeum cryptofilum (strain OPF8)

Class: Membrane lipid metabolism

Member: Geranylgeranylglyceryl phosphate synthase, gene Kcr_1391, UniProt B1L6Q8, EC 2.5.1.41
  sn-glycerol 1-phosphate + (2E,6E,10E)-geranylgeranyl diphosphate = sn-3-O-(geranylgeranyl)glycerol 1-phosphate + diphosphate [RHEA:23404]
  Cofactors: Mg(2+)
  Location: Cytoplasm
  Evidence for the pathway: by sequence model
Member: Digeranylgeranylglyceryl phosphate synthase, gene Kcr_1480, UniProt B1L6Z7, EC 2.5.1.42
  sn-3-O-(geranylgeranyl)glycerol 1-phosphate + (2E,6E,10E)-geranylgeranyl diphosphate = 2,3-bis-O-(geranylgeranyl)-sn-glycerol 1-phosphate + diphosphate [RHEA:18109]
  Cofactors: Mg(2+)
  Location: Cell membrane; Multi-pass membrane protein
  Function: Prenyltransferase that catalyzes the transfer of the geranylgeranyl moiety of geranylgeranyl diphosphate (GGPP) to the C2 hydroxyl of (S)-3-O-geranylgeranylglyceryl phosphate (GGGP). This reaction is the second ether-bond-formation step in the biosynthesis of archaeal membrane lipids.
  Evidence for the pathway: by sequence model
Member: Glycerol-1-phosphate dehydrogenase [NAD(P)+], gene egsA (Kcr_0068), UniProt B1L7K1, EC 1.1.1.261
  sn-glycerol 1-phosphate + NAD(+) = dihydroxyacetone phosphate + NADH + H(+) [RHEA:21412]
  sn-glycerol 1-phosphate + NADP(+) = dihydroxyacetone phosphate + NADPH + H(+) [RHEA:21416]
  Cofactors: Zn(2+)
  Location: Cytoplasm
  Function: Catalyzes the NAD(P)H-dependent reduction of dihydroxyacetonephosphate (DHAP or glycerone phosphate) to glycerol 1-phosphate (G1P). The G1P thus generated is used as the glycerophosphate backbone of phospholipids in the cellular membranes of Archaea.
  Evidence for the pathway: by sequence model
